Pathway figure: Pathways for drug transmission into human milk
Paper: Safe use of human milk for preterms in the context of maternal polypharmacy: a framework to improve practices. Dotan Shaniv, et al. Pediatr Res. 2025 Sep 25;99(4). PMC13102686, F1

Caption: 19 Open junctions are the gaps that exist between lactocytes during the first days postpartum and allow easier passage of small and large molecules. These junctions close after a few days, whereupon the passage of molecules is restricted to the transcellular passive diffusion pathway or specific facilitated transport mechanisms. See text. Image produced using NIAID Visual and Medical Arts72
